Caption: Schematic representation of the signaling pathways involving CO and other signaling molecules in plant growth and development. Auxin (IAA; ), hydrogen sulfide (H2S; ), hydrogen-rich water (HRW; ), and MRW () induce the up-regulation of heme oxygenase-1/carbon monoxide (HO-1/CO), thus ultimately resulting in the adventitious root (AR) formation through activating a series of upstream signaling molecules including NO synthase/nitric oxide (NOS/NO), guanylate cyclase (GC), cyclic GMP (cGMP), and Ca2+. HO/CO signaling system is required for wheat seed germination probably by activating NOS/NO (). Abscisic acid (ABA) induces CO synthetic via upregulating HO activity which triggers an overproduction of NO by (nitrate reductase) NR. Subsequently, this NO production further activates a cGMP-dependent transduction pathway, thus leading to stomatal closure (). Meanwhile, hydrogen peroxide (H2O2) signaling might be involved in CO induced-stomatal closure (). The red, black, and blue lines represent the signaling pathways of seed germination, AR development, and stomatal closure, respectively. The pathways using dashed lines still not fully clear.
Paper: Carbon Monoxide as a Signaling Molecule in Plants. Meng Wang, et al. Front Plant Sci. 2016;7:572. PMC4850744, F2
Pathway figure: Schematic representation of the signaling pathways involving CO and other signaling molecules in plant growth and development
